Pathway: 1,4-dihydroxy-2-naphthoate biosynthesis
Organism: Christiangramia forsetii (strain DSM 17595 / CGMCC 1.15422 / KT0803) (Gramella forsetii)

Class: Quinol/quinone metabolism

Sub-pathway: 1,4-dihydroxy-2-naphthoate from chorismate
Step 2 of 7: 2-succinyl-5-enolpyruvyl-6-hydroxy-3-cyclohexene-1-carboxylate synthase, gene menD (GFO_2075), UniProt A0M345, EC 2.2.1.9
  isochorismate + 2-oxoglutarate + H(+) = 5-enolpyruvoyl-6-hydroxy-2-succinyl-cyclohex-3-ene-1-carboxylate + CO2 [RHEA:25593]
  Cofactors: Mg(2+), Mn(2+), thiamine diphosphate
  Evidence for the pathway: by sequence model
